Pathway figure: Death Receptor 6 promotes Wallerian degeneration in peripheral axons
Paper: Death Receptor 6 promotes Wallerian degeneration in peripheral axons. Kanchana K. Gamage, et al. Curr Biol. ;27(6):890-896. PMC5360522, F4
Text mining of the figure suggests these Homo sapiens genes: NMNAT2, SARM1, TNFRSF21, MAP3K12, MAPK8, MAPK10, MAPK9

Caption: Loss of DR6 rescues injured distal axons from axon degeneration indicating an essential role for DR6 in Wallerian degeneration. The signaling pathway leading to axon degeneration after injury involves activation of Sarm1, a drop in NAD+ levels and subsequent activation JNK and Calpain. Our in vitro and in vivo results indicate that after injury, DR6 acts as a receptor that leads to downstream activation of JNK.
